Citrate (cpd00137) in ModelSEED biochemistry

formula C6H5O7, charge -3, mass 189.0; SMILES O=C([O-])CC(O)(CC(=O)[O-])C(=O)[O-]; InChIKey KRKNYBCHXYNGOX-UHFFFAOYSA-K

Synonyms: 2-Hydroxy-1,2,3-propanetricarboxylic acid; 2-Hydroxytricarballylic acid; 2-hydroxy-1,2,3-propanetricarboxylate; 2-hydroxy-1,2,3-propanetricarboxylate(3-); 2-hydroxy-1,2,3-propanetricarboxylic acid; 2-hydroxy-1,2,3-propanetricarboxylic acid, ion(3-); 2-hydroxypropane-1,2,3-tricarboxylate; 2-hydroxytricarballylate

KEGG C00158; MetaCyc CIT; ChEBI 16947; BiGG cit

Formed in:
- 4 ADP + Aerobactin => 2 H2O + 4 ATP + Citrate + 2 N6-Acetyl-N6-hydroxylysine (rxn03028, EC 6.3.2.27)
- H+ [outside] + Citrate [outside] <=> H+ [inside] + Citrate [inside] (rxn05211, EC 2.A.1.6.-)
- Ca2+ [outside] + H+ [outside] + Citrate [outside] <=> Ca2+ [inside] + H+ [inside] + Citrate [inside] (rxn05213)
- H+ [outside] + Citrate [outside] + Mg [outside] <=> H+ [inside] + Citrate [inside] + Mg [inside] (rxn05214)
- Mn2+ [outside] + H+ [outside] + Citrate [outside] <=> Mn2+ [inside] + H+ [inside] + Citrate [inside] (rxn05520)
- H+ [outside] + Citrate [outside] + Ni2+ [outside] <=> H+ [inside] + Citrate [inside] + Ni2+ [inside] (rxn05521)
- H+ [outside] + Citrate [outside] + Co2+ [outside] <=> H+ [inside] + Citrate [inside] + Co2+ [inside] (rxn05522)
- Zn2+ [outside] + H+ [outside] + Citrate [outside] <=> Zn2+ [inside] + H+ [inside] + Citrate [inside] (rxn05523)
- H2O [inside] + ATP [inside] + 2 Citrate [outside] + Fe+3 [outside] <=> ADP [inside] + Phosphate [inside] + H+ [inside] + 2 Citrate [inside] + Fe+3 [inside] (rxn05557)
- Succinate [inside] + Citrate [outside] <=> Succinate [outside] + Citrate [inside] (rxn08216)
- Citrate [inside] <=> Citrate [outside] (rxn08217)
- H2O [inside] + ATP [inside] + Fe(III)dicitrate [outside] => ADP [inside] + Phosphate [inside] + H+ [inside] + 2 Citrate [inside] + Fe+3 [inside] (rxn08478)
- Citrate [inside] + Isocitrate [outside] <=> Citrate [outside] + Isocitrate [inside] (rxn09777)
- Phosphoenolpyruvate [outside] + Citrate [inside] <=> Phosphoenolpyruvate [inside] + Citrate [outside] (rxn09778)
- L-Malate [outside] + Citrate [inside] <=> L-Malate [inside] + Citrate [outside] (rxn09779)
- H2O [inside] + ATP [inside] + Citrate [outside] => ADP [inside] + Phosphate [inside] + H+ [inside] + Citrate [inside] (rxn10842)
- Ca2+ [outside] + Citrate [outside] <=> Ca2+ [inside] + Citrate [inside] (rxn11077)
- Citrate [outside] + Mg [outside] <=> Citrate [inside] + Mg [inside] (rxn11078)
- H+ [outside] + Citrate [third compartment] <=> H+ [inside] + Citrate [inside] (rxn12371)
- Citrate [outside] + Na+ [outside] <=> Citrate [inside] + Na+ [inside] (rxn30467)
- Acetyl-CoA + Oxaloacetate => CoA + Citrate (rxn30631, EC 2.3.3.1)
- H2O [inside] + Acetyl-CoA [outside] + Oxaloacetate [outside] <=> CoA [outside] + H+ [outside] + Citrate [outside] (rxn30641)
- Oxaloacetate [outside] + H+ [inside] + Citrate [inside] <=> Oxaloacetate [inside] + H+ [outside] + Citrate [outside] (rxn34088)
- 2-Oxoglutarate [inside] + Citrate [outside] <=> 2-Oxoglutarate [outside] + Citrate [inside] (rxn34482)
- Oxaloacetate [inside] + Citrate [outside] <=> Oxaloacetate [outside] + Citrate [inside] (rxn34518)
- Citrate [outside] + 4 Na+ [outside] <=> Citrate [inside] + 4 Na+ [inside] (rxn55918)
- H2O + beta-Citryl-L-glutamate <=> L-Glutamate + Citrate (rxn58247)
- H2O + beta-citryl-L-glutamine <=> L-Glutamine + Citrate (rxn59642)
Consumed in:
- CoA + H+ + Citrate <=> H2O + Acetyl-CoA + Oxaloacetate (rxn00256, EC 2.3.3.1, 2.3.3.16)
- ATP + CoA + Citrate <=> ADP + Phosphate + Acetyl-CoA + Oxaloacetate (rxn00257, EC 2.3.3.8)
- Citrate <=> Acetate + Oxaloacetate (rxn00265, EC 4.1.3.6)
- ATP + CoA + Citrate <=> ADP + Phosphate + (3S)-Citryl-CoA (rxn00971, EC 6.2.1.18)
- Acetyl-CoA + Citrate <=> Acetate + (3S)-Citryl-CoA (rxn00972, EC 2.8.3.10)
- Citrate <=> Isocitrate (rxn00973, EC 4.2.1.3)
- Citrate <=> H2O + cis-Aconitate (rxn00974, EC 4.2.1.3, 4.2.1.4)
- 2 H2O + 4 ATP + Citrate + 2 N6-Acetyl-N6-hydroxylysine => 4 ADP + 4 Phosphate + 4 H+ + Aerobactin (rxn06661, EC 6.3.2.27)
- Citrate <=> D-threo-Isocitric acid (rxn15171, EC 4.2.1.3)
- Citrate <=> D-erythro-Isocitric acid (rxn15172, EC 4.2.1.3)
- Citrate + CITRATE-LYASE <=> Acetate + Citrate-Lyase-Citryl-Forms (rxn19317, EC 2.8.3.10)
- ATP + Citrate + Spermidine <=> PPi + AMP + H+ + N-citryl-spermidine (rxn21038)
- ATP + L-Serine + Citrate <=> PPi + AMP + O-citryl-L-serine (rxn21985)
- ATP + Citrate + Aminoethanol <=> PPi + AMP + O-citryl-ethanolamine (rxn21987)
- H2O + 2 ATP + Citrate + N6-Acetyl-N6-hydroxylysine <=> 2 ADP + 2 Phosphate + 2 H+ + N1-citryl-N6-acetyl-N6-hydroxy-L-lysine (rxn23346, EC 6.3.2.-)
- Citrate + 2 N4-acetyl-N4-hydroxy-1-aminopropane <=> 2 H2O + rhizobactin 1021 core (rxn24205)
- 1.515 Oxaloacetate + 0.676 Glyoxalate + 0.746 L-Malate + 1.562 Citrate + 0.555 Oxalate + 1.724 cis-Aconitate <=> Organic_acids (rxn31600)
- ATP + Citrate + N6-Acetyl-N6-hydroxylysine <=> PPi + AMP + H+ + N1-citryl-N6-acetyl-N6-hydroxy-L-lysine (rxn39999, EC 6.3.2.38)
- ATP + L-Glutamate + Citrate <=> ADP + Phosphate + H+ + beta-Citryl-L-glutamate (rxn40419, EC 6.3.1.17)
- ATP + Citrate + N3-oct-2-enoyl-N3-hydroxy-1,3-diaminopropane <=> PPi + AMP + H+ + N1-citryl-N3-oct-2-enoyl-N3-hydroxy-1,3-diaminopropane (rxn40655, EC 6.3.2.-)
- ATP + Citrate + N4-acetyl-N4-hydroxy-1-aminopropane <=> PPi + AMP + H+ + (citryl)-N-(3-aminopropyl)-N-hydroxyacetamide (rxn41215)
- ATP + Citrate + D-Ornithine <=> PPi + AMP + H+ + 3-[(2-aminopentan-5-oylcarbamoyl)methyl]-3-hydroxybutanoate (rxn42510, EC 6.3.2.ae)
- Citrate + CITRATE-LYASE <=> Acetate + Citrate-Lyase-Citryl-Form (rxn43073, EC 2.8.3.10)
- ATP + Citrate + N3-dec-2-enoyl-N3-hydroxy-1,3-diaminopropane <=> PPi + AMP + H+ + N1-citryl-N3-dec-2-enoyl-N3-hydroxy-1,3-diaminopropane (rxn47068)
- ATP + Citrate + L-2,3-Diaminopropionate <=> PPi + AMP + 2-({[(2S)-2-amino-2-carboxyethyl]carbamoyl}methyl)-2-hydroxybutanedioate (rxn47618, EC 6.3.2.ab)
- ATP + Citrate + 3-[(2-aminopentan-5-oylcarbamoyl)methyl]-3-hydroxybutanoate <=> PPi + AMP + H+ + staphyloferrin A (rxn48321, EC 6.3.2.af)
- ATP + Citrate + N3-decanoyl-N3-hydroxy-1,3-diaminopropane <=> PPi + AMP + H+ + N1-citryl-N3-decanoyl-N3-hydroxy-1,3-diaminopropane (rxn48383)
- ATP + Citrate + L-2,3-Diaminopropionate <=> PPi + AMP + 2-[(L-alanin-3-ylcarbamoyl)methyl]-2-hydroxybutanedioate (rxn54616)